EC 2.1.1.72: site-specific DNA-methyltransferase (adenine-specific) (BRENDA) (part 5 of 7)
Reaction: S-adenosyl-L-methionine + DNA adenine = S-adenosyl-L-homocysteine + DNA 6-methylaminopurine

Protein in Salmonella enterica: studied in [Low 2008]; serovar typhimurium [Marinus 2009, Lopez-Garrido 2009]; serovar Typhimurium, ATCC 14028 [Jakomin 2008]
Natural substrates and products in Salmonella enterica: S-adenosyl-L-methionine + DNA adenine -> S-adenosyl-L-homocysteine + DNA 6-methyladenine (the target sequence is 5'GATC3') [Low 2008]; S-adenosyl-L-methionine + DNA adenine -> S-adenosyl-L-homocysteine + DNA 6-methyladenine (the DNA target sequence is GATC, the natural substrate for the enzyme is hemimethylated DNA, where one strand is methylated and the other is not) [Marinus 2009]; Dam-dependent regulation of secretion of pathogenicity island 1 is transmitted via transcriptional regulator HilD [Lopez-Garrido 2009]; S-adenosyl-L-methionine + DNA adenine -> S-adenosyl-L-homocysteine + DNA 6-methyladenine [Lopez-Garrido 2009]; S-adenosyl-L-methionine + DNA adenine -> S-adenosyl-L-homocysteine + DNA 6-methyladenine (Dam catalyzes postreplicative methylation of adenosine moieties located in 5'-GATC-3' sites) [Jakomin 2008]
Function in Salmonella enterica: physiological function (Dam methylation of finP prevents repression by H-NS,methlation of traJ leads to activation of Lrp binding to the traJ UAS by strand-specific hemimethylation) [Low 2008]; physiological function (the formation of 6-methyladenine reduces the thermodynamic stability of DNA and changes DNA curvature, as a consequence, the methylation state of specific adenosine moieties can affect DNA-protein interactions. Dam methylation regulates virulence genes at the posttranscriptional level) [Marinus 2009]; malfunction (Dam negative mutants contain lowered levels of the secretion of pathogenicity island 1 transcriptional regulators HilA, HilC, HilD, and InvF. Dam negative mutants with the intestinal epithelium have been tentatively correlated with reduced secretion of pathogenicity island 1) [Lopez-Garrido 2009]; physiological function (Dam methylation 1 may control transcription of a postranscriptional regulator of hilD expression, Dam methylation regulates the level and the stability of hilD mRNA) [Lopez-Garrido 2009]; physiological function (transcriptional regulation of std expression by Dam methylation) [Jakomin 2008]
Names used in Salmonella enterica: Dam [Low 2008, Lopez-Garrido 2009, Jakomin 2008]; Dam methylase [Low 2008, Marinus 2009]; DNA adenine methyltransferase [Low 2008, Marinus 2009, Lopez-Garrido 2009, Jakomin 2008]

Protein in Haemophilus influenzae: studied in [Drozdz 2012, Wons 2018]
Natural substrates and products in Haemophilus influenzae: S-adenosyl-L-methionine + DNA adenine -> S-adenosyl-L-homocysteine + DNA 6-methyladenine (the enzyme recognizes the palindromic specific sequence 5'-AAGCTT-3' and catalyzes formation of N6-methyladenine at the first A-residue. The enzyme prefers DNA containing a hemimethylated target site) [Wons 2018]
Substrates and products in Haemophilus influenzae: S-adenosyl-L-methionine + DNA adenine -> S-adenosyl-L-homocysteine + DNA 6-methyladenine (the Hin1523 protein causes the methylation of 29.6% of the adenines in lambda DNA) [Drozdz 2012]; the enzyme is not able to methylate nucleotide sequence containing two mismatches (5'-CAGCTG-3') and single stranded DNA adenine [Wons 2018]; S-adenosyl-L-methionine + double stranded DNA adenine -> S-adenosyl-L-homocysteine + double stranded DNA 6-methyladenine [Wons 2018]
Variants in Haemophilus influenzae: D194A (the Hia5 mutant shows loss of DNA MTase activity) [Drozdz 2012]
Subunits in Haemophilus influenzae: x * 38000, SDS-PAGE [Drozdz 2012]
Molecular weight in Haemophilus influenzae: 38000 Da (x * 38000, SDS-PAGE) [Drozdz 2012]
Cloning in Haemophilus influenzae: expressed in Escherichia coli strain ER2566 [Drozdz 2012]
Purification in Haemophilus influenzae: Ni-NTA agarose column chromatography [Drozdz 2012]
Names used in Haemophilus influenzae: DNA adenine methyltransferase [Drozdz 2012]; DNA adenine N6-methyltransferase [Drozdz 2012]; DNAm6A MTase [Drozdz 2012]; Hin1523 protein [Drozdz 2012]; isospecific adenine DNA methyltransferase [Wons 2018]; M.HindIII [Wons 2018]

Protein in Thermus aquaticus: taqIM (P14385) [Bheemanaik 2006]; studied in [Aranda 2014]
Natural substrates and products in Thermus aquaticus: S-adenosyl-L-methionine + DNA adenine -> S-adenosyl-L-homocysteine + DNA 6-methylaminopurine [Aranda 2014]
Substrates and products in Thermus aquaticus: S-adenosyl-L-methionine + DNA adenine -> S-adenosyl-L-homocysteine + DNA 6-methyladenine [Bheemanaik 2006]
Inhibitors (-) in Thermus aquaticus: sinefungin (competetive inhibitor) [Bheemanaik 2006]
KM in Thermus aquaticus: 0.0006 mM for DNA adenine [Bheemanaik 2006]; 0.0037 mM for S-adenosyl-L-methionine [Bheemanaik 2006]
kcat in Thermus aquaticus: 0.73 s-1 for DNA adenine [Bheemanaik 2006]
Crystal structure in Thermus aquaticus: in complex with S-adenosyl-L-methionine, S-adenosyl-L-homocysteine and with the inhibitor sinefungin, at a resolution of 2.4 A [Bheemanaik 2006]
Application in Thermus aquaticus: medicine (potential targets for both vaccines and antimicrobials) [Bheemanaik 2006]
Names used in Thermus aquaticus: Dam [Bheemanaik 2006]; DNA adenine MTase [Bheemanaik 2006]; M.TaqI [Bheemanaik 2006, Aranda 2014]; N6-adenine MTase [Bheemanaik 2006]; N6-adenine methyltransferase [Aranda 2014]

Protein in Neisseria meningitidis: studied in [Morgan 2009, Drozdz 2012]
Natural substrates and products in Neisseria meningitidis: the enzyme does not produce any detectable N4-cytosine methylation [Morgan 2009]; S-adenosyl-L-methionine + DNA adenine -> S-adenosyl-L-homocysteine + DNA 6-methyladenine [Morgan 2009]
Substrates and products in Neisseria meningitidis: S-adenosyl-L-methionine + DNA adenine -> S-adenosyl-L-homocysteine + DNA 6-methyladenine [Drozdz 2012]
Variants in Neisseria meningitidis: D194A (the Hia5 mutant shows loss of DNA MTase activity) [Drozdz 2012]
Subunits in Neisseria meningitidis: x * 33600, SDS-PAGE [Drozdz 2012]
Molecular weight in Neisseria meningitidis: 33600 Da (x * 33600, SDS-PAGE) [Drozdz 2012]
Cloning in Neisseria meningitidis: expressed in Escherichia coli [Morgan 2009]; expressed in Escherichia coli strain ER2566 [Drozdz 2012]
Purification in Neisseria meningitidis: Ni-NTA agarose column chromatography [Drozdz 2012]
Names used in Neisseria meningitidis: NmeAIII (a type II restriction endonuclease that combines endonuclease and methyltransferase activities) [Morgan 2009]; DNA adenine methyltransferase [Drozdz 2012]; DNA adenine N6-methyltransferase [Drozdz 2012]; DNAm6A MTase [Drozdz 2012]; Nme1821 protein [Drozdz 2012]

Protein in Pyrococcus horikoshii: studied in [Maynard-Smith 2011]
Substrates and products in Pyrococcus horikoshii: S-adenosyl-L-methionine + DNA adenine -> S-adenosyl-L-homocysteine + DNA 6-methylaminopurine (the enzyme catalyzes the methylation of adenine at the N-6 position within its DNA recognition sequence GATC. Enzymatic methylation of the hemimethylated GATC site results in destabilisation of the duplex, increasing the proportion of dissociated DNA, and producing an observable increase in fluorescence. By using a suitable oligonucleotide substrate, labeled on adjacent strands with a fluorophore (fluorescein) and quencher (dabcyl), the destabilization of duplex DNA due to adenine methylation can be monitored by fluorescence measurements. The separation of fluorophore and quencher during strand dissociation causes an observable increase in fluorescence, providing a reproducible, direct, and real-time activity assay) [Maynard-Smith 2011]
KM in Pyrococcus horikoshii: 0.00000191 mM for DNA adenine (pH 7.8, 33°C) [Maynard-Smith 2011]; 0.000396 mM for S-adenosyl-L-methionine (pH 7.8, 33°C) [Maynard-Smith 2011]
kcat in Pyrococcus horikoshii: 0.004 s-1 for S-adenosyl-L-methionine (pH 7.8, 33°C) [Maynard-Smith 2011]; 0.0042 s-1 for DNA adenine (pH 7.8, 33°C) [Maynard-Smith 2011]
Specific activity in Pyrococcus horikoshii: the enzyme catalyzes the methylation of adenine at the N-6 position within its DNA recognition sequence GATC. Enzymatic methylation of the hemimethylated GATC site results in destabilisation of the duplex, increasing the proportion of dissociated DNA, and producing an observable increase in fluorescence. By using a suitable oligonucleotide substrate, labeled on adjacent strands with a fluorophore (fluorescein) and quencher (dabcyl), the destabilization of duplex DNA due to adenine methylation can be monitored by fluorescence measurements. The separation of fluorophore and quencher during strand dissociation causes an observable increase in fluorescence, providing a reproducible, direct, and real-time activity assay [Maynard-Smith 2011]
Function in Pyrococcus horikoshii: metabolism (the enzyme plays a critical role in the regulation of cellular processes within many bacterial species, including mismatch repair and the timing of DNA replication) [Maynard-Smith 2011]
Variants in Pyrococcus horikoshii: M98A (to avoid expression of this truncated protein, a mutant form of the Pyrococcus horikoshii dam gene (M98A) is prepared by site-directed mutagenesis) [Maynard-Smith 2011]
Subunits in Pyrococcus horikoshii: x * 40200, SDS-PAGE [Maynard-Smith 2011]
Molecular weight in Pyrococcus horikoshii: 40200 Da (SDS-PAGE) [Maynard-Smith 2011]
pH optimum in Pyrococcus horikoshii: 7.8 (assay at) [Maynard-Smith 2011]
Temperature optimum in Pyrococcus horikoshii: 33 °C (assay at) [Maynard-Smith 2011]
Names used in Pyrococcus horikoshii: DNA N-6 adenine methyltransferase [Maynard-Smith 2011]; Pho(M98A)Dam [Maynard-Smith 2011]

Protein in Streptococcus pneumoniae: dpnM (P04043) [Bheemanaik 2006]
Substrates and products in Streptococcus pneumoniae: S-adenosyl-L-methionine + DNA adenine -> S-adenosyl-L-homocysteine + DNA 6-methyladenine [Bheemanaik 2006]
KM in Streptococcus pneumoniae: 0.00009 mM for DNA adenine [Bheemanaik 2006]; 0.00015 mM for DNA adenine [Bheemanaik 2006]; 0.00195 mM for DNA adenine [Bheemanaik 2006]
kcat in Streptococcus pneumoniae: 0.00033 s-1 for DNA adenine [Bheemanaik 2006]; 0.00072 s-1 for DNA adenine [Bheemanaik 2006]; 0.0022 s-1 for DNA adenine [Bheemanaik 2006]; 0.0056 s-1 for DNA adenine [Bheemanaik 2006]
Application in Streptococcus pneumoniae: medicine (potential targets for both vaccines and antimicrobials) [Bheemanaik 2006]
Names used in Streptococcus pneumoniae: Dam [Bheemanaik 2006]; DNA adenine MTase [Bheemanaik 2006]; M.DpnM [Bheemanaik 2006]; N6-adenine MTase [Bheemanaik 2006]

Protein in Acinetobacter baumannii: studied in [Blaschke 2018]
Substrates and products in Acinetobacter baumannii: S-adenosyl-L-methionine + Int1 DNA -> S-adenosyl-L-homocysteine + Int1 DNA containing N6-methyladenine (adenine methylation occurs at a GAATTC site) [Blaschke 2018]
Subunits in Acinetobacter baumannii: monomer (1 * 48000, SDS-PAGE) [Blaschke 2018]; monomer (1 * 49000, calculated from amino acid sequence) [Blaschke 2018]; monomer (1 * 53000, small angle X-ray scattering) [Blaschke 2018]
Thermal stability in Acinetobacter baumannii: 95 °C (the enzyme is inactive after 5 min at 95°C) [Blaschke 2018]
Cloning in Acinetobacter baumannii: expressed as glutathione S-transferase fusion protein in Escherichia coli BL21 (DE3) pLysS cells [Blaschke 2018]
Purification in Acinetobacter baumannii: GST affinity column chromatography and HiTrap column chromatography [Blaschke 2018]
Names used in Acinetobacter baumannii: A1S_0222 [Blaschke 2018]; AamA [Blaschke 2018]; acinetobacter adenine methyltransferase A [Blaschke 2018]; DNA-(adenine N6)-methyltransferase [Blaschke 2018]; M.Aba17978ORF8565P (formal name) [Blaschke 2018]; M.AbaBGORF222P (formal name) [Blaschke 2018]

Protein in Bacillus amyloliquefaciens: studied in [Malygin 2003a]
Reaction and mechanism in Bacillus amyloliquefaciens: S-adenosyl-L-methionine + adenine in DNA = S-adenosyl-L-homocysteine + N6-methyladenine in DNA (reaction scheme and random bi bi kinetic mechanism) [Malygin 2003a]
Natural substrates and products in Bacillus amyloliquefaciens: S-adenosyl-L-methionine + DNA adenine -> S-adenosyl-L-homocysteine + DNA 6-methylaminopurine [Malygin 2003a]
Substrates and products in Bacillus amyloliquefaciens: the common methyl transfer from S-adenosyl-L-methionine to an exocyclic amino group, catalyzed by many enzymes, does not dictate a common kinetic scheme for MTases, comparison to T4Dam MTase from bacteriophage T4 [Malygin 2003a]
Inhibitors (-) in Bacillus amyloliquefaciens: 20mer fully methylated DNA duplex (product inhibition, noncompetitive against both S-adenosyl-L-methionine and 20mer unmethylated DNA duplex) [Malygin 2003a]; no substrate inhibition even at high concentrations, no formation of dead-end complexes [Malygin 2003a]; S-adenosyl-L-homocysteine (product inhibition, competitive against S-adenosyl-L-methionine, noncompetitive to 20mer unmethylated DNA duplex) [Malygin 2003a]
Ki in Bacillus amyloliquefaciens: detailed inhibition kinetics [Malygin 2003a]
KM in Bacillus amyloliquefaciens: detailed kinetics, enzyme shows a simple kinetic behaviour towards a 20mer duplex DNA, random bi bi mechanism [Malygin 2003a]
pH optimum in Bacillus amyloliquefaciens: 8 (assay at) [Malygin 2003a]
Temperature optimum in Bacillus amyloliquefaciens: 37 °C (assay at) [Malygin 2003a]
Names used in Bacillus amyloliquefaciens: BamHI MTase [Malygin 2003a]; DNA-(adenine-N6-)-methyltransferase [Malygin 2003a]

Protein in Yersinia enterocolitica: strains GHY178, GHY179, GHY180, GHY238, GHY239, GHY240, GHY243, GHY244, GHY245, GHY246, GHY247, GHY248, GHY249, GHY250, GHY251, GHY256, GHY257, GHY258, GHY266, GHY267, GHY268, GHY274, GHY275, GHY276 and GHY347 [Faelker 2006]; strains GHY15, GHY121, GHY125, GHY128, GHY129, GHY130, GHY137, GHY138, GHY139, GHY140, GHY141, GHY142, GHY143, GHY144, GHY145, GHY146, GHY147, GHY148, GHY150, GHY151, GHY157, GHY158 and GHY226 [Faelker 2005]; studied in [Marinus 2009]
Natural substrates and products in Yersinia enterocolitica: S-adenosyl-L-methionine + DNA adenine -> S-adenosyl-L-homocysteine + DNA 6-methyladenine (the DNA target sequence is GATC, the natural substrate for the enzyme is hemimethylated DNA, where one strand is methylated and the other is not) [Marinus 2009]
Function in Yersinia enterocolitica: malfunction (a relevant defect of Yersinia enterocolitica Dam overproducers is enhanced invasion capacity, probably associated with transcriptional alterations in invasin genes inv and ail, and with changes in the composition of lipopolysaccharide O-antigen) [Marinus 2009]
Variants in Yersinia enterocolitica: dam mutant, a CamS SmR SpR exconjugant can not be obtained [Faelker 2005]
Molecular weight in Yersinia enterocolitica: 31200 Da (sequence analysis) [Faelker 2005]
Cloning in Yersinia enterocolitica: ligated into KpnI/XbaI-digested pBluescriptIIKS+, Dam overproduction in Yersinia enterocolitica, which results in an increased frequency of spontaneous mutation and marginally resistance to 2-aminopurine, subcloned into pVLT33 under the control of an inducible Ptac promoter and introduced into the dam mutant strain Escherichia coli GM2163, can complement it, overproduction in CHO cells, lleads to increased invasion of Yersinia enterocolitica [Faelker 2005]
Application in Yersinia enterocolitica: analysis (Dam alters the Ca2+ regulation of Yop secretion but does not affect the temperature regulation of Yop/Ysc expression, in Dam-overproducing strains transcription of the lcrGV and yopN-tyeA operons is slightly upregulated, but LcrG is absent from lysates, while the amounts of YopN and TyeA are not changed, clpXP expression increases after Dam overproduction and the ClpP protease then degrades LcrG, thereby releasing a block in type III secretion) [Faelker 2006]; medicine (Dam is essential for viability and mediates virulenc) [Faelker 2005]
Names used in Yersinia enterocolitica: Dam [Faelker 2006, Faelker 2005]; DNA adenine methyltransferase [Faelker 2006, Faelker 2005, Marinus 2009]; Dam methylase [Marinus 2009]

Protein in Escherichia phage T2: studied in [Degtyarev 1995, Kossykh 1997]
Substrates and products in Escherichia phage T2: S-adenosyl-L-methionine + DNA adenine -> S-adenosyl-L-homocysteine + DNA 6-methylaminopurine [Degtyarev 1995]; S-adenosyl-L-methionine + adenine in T4 gt- dam- DNA -> S-adenosyl-L-homocysteine + N6-methyladenine in T4 gt- dam- DNA [Kossykh 1997]; S-adenosyl-L-methionine + DNA adenine -> S-adenosyl-L-homocysteine + DNA 6-methylaminopurine (nonglucosylated, hydroxymethylcytosine-containing T2gt- virion DNA has a higher level of methylation than T4gt virion DNA does) [Kossykh 1997]
Inhibitors (-) in Escherichia phage T2: enzyme is inhibited at ionic strength greater than 0.2 M [Kossykh 1997]; S-adenosyl-L-homocysteine [Kossykh 1997]
Ki in Escherichia phage T2: 0.0024 mM for S-adenosyl-L-homocysteine [Kossykh 1997]
KM in Escherichia phage T2: 0.0000000011 mM for adenine in T4 gt- dam- DNA (nonglucosylated unmethylated T4 gt- dam- DNA) [Kossykh 1997]; 0.0001 mM for S-adenosyl-L-methionine [Kossykh 1997]
kcat in Escherichia phage T2: residues at position 20 and 26 are responsible for the different turnover-number values of the two MTases bor both canonical and noncanonical sites [Kossykh 1997]
pH optimum in Escherichia phage T2: 7-8.5 [Kossykh 1997]
Cloning in Escherichia phage T2: cloning of T2 dam gene into expression vector pJW2, creation of T2-T4 hybrid genes in expression vector pJW2 [Kossykh 1997]

Protein in Enterobacter cloacae: studied in [Bheemanaik 2006]
Substrates and products in Enterobacter cloacae: S-adenosyl-L-methionine + DNA adenine -> S-adenosyl-L-homocysteine + DNA 6-methyladenine [Bheemanaik 2006]
KM in Enterobacter cloacae: 0.000091 mM for DNA adenine [Bheemanaik 2006]; 0.000182 mM for DNA adenine [Bheemanaik 2006]; 0.0018 mM for S-adenosyl-L-methionine [Bheemanaik 2006]
kcat in Enterobacter cloacae: 0.0025 s-1 for DNA adenine [Bheemanaik 2006]; 0.0047 s-1 for DNA adenine [Bheemanaik 2006]
Application in Enterobacter cloacae: medicine (potential targets for both vaccines and antimicrobials) [Bheemanaik 2006]
Names used in Enterobacter cloacae: Dam [Bheemanaik 2006]; DNA adenine MTase [Bheemanaik 2006]; M.EcaI [Bheemanaik 2006]; N6-adenine MTase [Bheemanaik 2006]

Protein in Caenorhabditis elegans: studied in [Hattman 2005]; N2 Bristol [Greer 2015]
Natural substrates and products in Caenorhabditis elegans: S-adenosyl-L-methionine + adenine in DNA -> S-adenosyl-L-homocysteine + N6-methyladenine in DNA [Greer 2015]
Function in Caenorhabditis elegans: malfunction (enzyme deletion suppresses the trans-generational phenotypes of spr-5 mutant worms) [Greer 2015]
Cloning in Caenorhabditis elegans: expressed in Sf9 insect cells [Greer 2015]
Application in Caenorhabditis elegans: potential ORF that appears to code for DNA-[adenine] MTase, seems to be a pseudogene [Hattman 2005]
Names used in Caenorhabditis elegans: DNA-[adenine] methyltransferase [Hattman 2005]; DNA-[adenine] MTase [Hattman 2005]; 6mA DNA methyltransferases [Greer 2015]; C18A3.1 [Greer 2015]; DAMT-1 [Greer 2015]; DNA N6 adenine methyltransferase 1 [Greer 2015]

Protein in Methylophilus methylotrophus: mmeIRM (B2MU09) [Morgan 2008, Morgan 2009]
Natural substrates and products in Methylophilus methylotrophus: MmeI does not produce any detectable N4-cytosine methylation [Morgan 2008]; S-adenosyl-L-methionine + DNA adenine -> S-adenosyl-L-homocysteine + DNA 6-methyladenine (MmeI modifies only the adenine in the top strand, 5-TCCRAC-3, MmeI endonuclease activity is blocked by this top strand adenine methylation and is unaffected by methylation of the adenine in the complementary strand, 5-GTYGGA-3') [Morgan 2008]; the enzyme does not produce any detectable N4-cytosine methylation [Morgan 2009]; S-adenosyl-L-methionine + DNA adenine -> S-adenosyl-L-homocysteine + DNA 6-methyladenine [Morgan 2009]
Function in Methylophilus methylotrophus: physiological function (MmeI DNA methylation prevents cleavage by MmeI) [Morgan 2008]
Molecular weight in Methylophilus methylotrophus: 105100 Da (calculated from amino acid sequence) [Morgan 2008]
Cloning in Methylophilus methylotrophus: expressed in Escherichia coli strain ER2683 [Morgan 2008]; expressed in Escherichia coli [Morgan 2009]
Purification in Methylophilus methylotrophus: heparin Hyper D column chromatography, Source 15Q column chromatography, heparin TSK column chromatography, Source 15 S column chromatography, Superdex 75 gel filtration, and ceramic HTP column chromatography [Morgan 2008]
Names used in Methylophilus methylotrophus: MmeI (has both endonuclease and DNA methyltransferase activities) [Morgan 2008]; MmeI (a type II restriction endonuclease that combines endonuclease and methyltransferase activities) [Morgan 2009]

Protein in Haemophilus influenzae biotype aegyptius: hia5 (G9C944) (Hia5 protein) [Drozdz 2012]
Substrates and products in Haemophilus influenzae biotype aegyptius: S-adenosyl-L-methionine + DNA adenine -> S-adenosyl-L-homocysteine + DNA 6-methyladenine (the Hia5 protein causes the methylation of 61% of the adenines in lambda DNA) [Drozdz 2012]
Variants in Haemophilus influenzae biotype aegyptius: D194A (the Hia5 mutant shows loss of DNA MTase activity) [Drozdz 2012]
Subunits in Haemophilus influenzae biotype aegyptius: x * 34000, SDS-PAGE [Drozdz 2012]
Molecular weight in Haemophilus influenzae biotype aegyptius: 34000 Da (x * 34000, SDS-PAGE) [Drozdz 2012]
Cloning in Haemophilus influenzae biotype aegyptius: expressed in Escherichia coli strain ER2566 [Drozdz 2012]
Purification in Haemophilus influenzae biotype aegyptius: Ni-NTA agarose column chromatography [Drozdz 2012]
Names used in Haemophilus influenzae biotype aegyptius: DNA adenine methyltransferase [Drozdz 2012]; DNA adenine N6-methyltransferase [Drozdz 2012]; DNAm6A MTase [Drozdz 2012]; Hia5 protein [Drozdz 2012]

Protein in Picrophilus oshimae: studied in [Gulati 2023]
Metals and ions in Picrophilus oshimae: Mg2+ (Mg2+ is necessary for the methylation reaction, concentrations of magnesium over 5-25 mM supported the reaction more or less equivalently) [Gulati 2023]
Inhibitors (-) in Picrophilus oshimae: Mg2+ (50 mM) [Gulati 2023]
Function in Picrophilus oshimae: physiological function (DNA adenine methylase M.PtoI that is part of a type I restriction-modification system) [Gulati 2023]
pH optimum in Picrophilus oshimae: 5 (M.PtoI is able to methylate lambda DNA (producing m6A) at pH ranging from 4 to 7, with optimum activity being detected at pH 5) [Gulati 2023]
pH range in Picrophilus oshimae: 4-7 (M.PtoI is able to methylate lambda DNA (producing m6A) at pH ranging from 4 to 7, with optimum activity being detected at pH 5) [Gulati 2023]
Cloning in Picrophilus oshimae: expression in Escherichia coli BL21 Codon Plus [Gulati 2023]
Names used in Picrophilus oshimae: DNA adenine methylase [Gulati 2023]; M.PtoI [Gulati 2023]

Protein in Neisseria gonorrhoeae: studied in [Adamczyk-Poplawska 2009]
Natural substrates and products in Neisseria gonorrhoeae: S-adenosyl-L-methionine + DNA adenine -> S-adenosyl-L-homocysteine + DNA 6-methyladenine (the specific sequence recognized by M.NgoAXP is 5'-CCACC-3', in which the adenine residue is methylated) [Adamczyk-Poplawska 2009]
Molecular weight in Neisseria gonorrhoeae: 77500 Da (calculated from amino acid sequence) [Adamczyk-Poplawska 2009]
Cloning in Neisseria gonorrhoeae: expressed in Escherichia coli GM2163 cells [Adamczyk-Poplawska 2009]
Purification in Neisseria gonorrhoeae: Ni-NTA agarose column chromatography [Adamczyk-Poplawska 2009]
Names used in Neisseria gonorrhoeae: DNA methyltransferase [Adamczyk-Poplawska 2009]; M.NgoAXP [Adamczyk-Poplawska 2009]; NgoAXPMod subunit [Adamczyk-Poplawska 2009]

Protein in Vibrio cholerae serotype O1: studied in [Marinus 2009, Bochow 2012]
Natural substrates and products in Vibrio cholerae serotype O1: S-adenosyl-L-methionine + DNA adenine -> S-adenosyl-L-homocysteine + DNA 6-methyladenine (the DNA target sequence is GATC, the natural substrate for the enzyme is hemimethylated DNA, where one strand is methylated and the other is not) [Marinus 2009]; S-adenosyl-L-methionine + DNA adenine -> S-adenosyl-L-homocysteine + DNA 6-methylaminopurine (the enzyme methylates GATC sequences) [Bochow 2012]
Function in Vibrio cholerae serotype O1: malfunction (mutants lacking Dam methylase are not viable, Dam overproduction does not impair bacterial growth) [Marinus 2009]; physiological function (the enzyme is involved in life cycle regulation and also plays a role in DNA mismatch repair) [Bochow 2012]
Names used in Vibrio cholerae serotype O1: Dam methylase [Marinus 2009]; DNA adenine methyltransferase [Marinus 2009, Bochow 2012]; Dam [Bochow 2012]

Protein in Cellulosimicrobium cellulans: studied in [Dedkov 2015]
Natural substrates and products in Cellulosimicrobium cellulans: S-adenosyl-L-methionine + adenine in DNA -> S-adenosyl-L-homocysteine + N6-methyladenine in DNA [Dedkov 2015]
Substrates and products in Cellulosimicrobium cellulans: S-adenosyl-L-methionine + lambda phage DNA -> ? (the enzyme modifies the adenine residue with formation of 5'-(m6A)GCT-3') [Dedkov 2015]; S-adenosyl-L-methionine + T7 phage DNA -> ? (the enzyme modifies the adenine residue with formation of 5'-(m6A)GCT-3') [Dedkov 2015]
Cloning in Cellulosimicrobium cellulans: expressed in Escherichia coli RR1 cells [Dedkov 2015]
Purification in Cellulosimicrobium cellulans: P-11 phosphocellulose column chromatography, heparin-Sepharose column chromatography, Sephacryl S-200 gel filtration, and hydroxyapatite column chromatography [Dedkov 2015]
Names used in Cellulosimicrobium cellulans: adenine-(N6)-DNA methyltransferase [Dedkov 2015]; M.AluBI [Dedkov 2015]

Protein in Oxytricha trifallax: studied in [Beh 2019]
Natural substrates and products in Oxytricha trifallax: S-adenosyl-L-methionine + DNA adenine -> S-adenosyl-L-homocysteine + DNA 6-methyladenine (the enzyme consists of two MT-A70 proteins and two homeobox-like DNA-binding proteins and specifically methylates ApT dinucleotides in double stranded DNA. The enzyme activity is 3-3.5fold higher on hemimethylated substrates, relative to unmethylated double stranded DNA) [Beh 2019]
Function in Oxytricha trifallax: malfunction (enzyme gene disruption mutants fail to complete the sexual cycle when induced to mate and display complete lethality) [Beh 2019]
Localisation in Oxytricha trifallax: macronucleus [Beh 2019]
Purification in Oxytricha trifallax: HiTrap Q column chromatography, HiTrap heparin column chromatography and Superdex 200 gel filtration [Beh 2019]
Names used in Oxytricha trifallax: DNA 6mA methyltransferase [Beh 2019]; MTA1 (catalytic subunit) [Beh 2019]; MTA1c [Beh 2019]

References:
[Degtyarev 1995] Degtyarev, S.K.; Prikhodko, E.A.; Rechkunova, N.I.; Prikhodko, G.G.; Krasnykh, V.N. Biochemical characterization of VspI methyltransferase (1995), Gene, 157, 65-66.
[Kossykh 1997] Kossykh, V.G.; Schlagman, S.L.; Hattman, S. Comparative studies of the phage T2 and T4 DNA (N6-adenine)methyltransferases: amino acid changes that affect catalytic activity (1997), J. Bacteriol., 179, 3239-3243.
[Malygin 2003a] Malygin, E.G.; Zinoviev, V.V.; Evdokimov, A.A.; Lindstrom, W.M., Jr.; Reich, N.O.; Hattman, S. DNA (cytosine-N4-)- and -(adenine-N6-)-methyltransferases have different kinetic mechanisms but the same reaction route. A comparison of M.BamHI and T4 Dam (2003), J. Biol. Chem., 278, 15713-15719.
[Bheemanaik 2006] Bheemanaik, S.; Reddy, Y.V.; Rao, D.N. Structure, function and mechanism of exocyclic DNA methyltransferases (2006), Biochem. J., 399, 177-190.
[Hattman 2005] Hattman, S. DNA-[adenine] methylation in lower eukaryotes (2005), Biochemistry (Moscow), 70, 550-558.
[Faelker 2006] Faelker, S.; Schmidt, M.A.; Heusipp, G. Altered Ca(2+) regulation of Yop secretion in Yersinia enterocolitica after DNA adenine methyltransferase overproduction is mediated by Clp-dependent degradation of LcrG (2006), J. Bacteriol., 188, 7072-7081.
[Faelker 2005] Faelker, S.; Schmidt, M.A.; Heusipp, G. DNA methylation in Yersinia enterocolitica: role of the DNA adenine methyltransferase in mismatch repair and regulation of virulence factors (2005), Microbiology, 151, 2291-2299.
[Morgan 2008] Morgan, R.D.; Bhatia, T.K.; Lovasco, L.; Davis, T.B. MmeI: a minimal Type II restriction-modification system that only modifies one DNA strand for host protection (2008), Nucleic Acids Res., 36, 6558-6570.
[Low 2008] Low, D.; Casadesus, J. Clocks and switches: bacterial gene regulation by DNA adenine methylation (2008), Curr. Opin. Microbiol., 11, 106-112.
[Adamczyk-Poplawska 2009] Adamczyk-Poplawska, M.; Lower, M.; Piekarowicz, A. Characterization of the NgoAXP: phase-variable type III restriction-modification system in Neisseria gonorrhoeae (2009), FEMS Microbiol. Lett., 300, 25-35.
[Marinus 2009] Marinus, M.G.; Casadesus, J. Roles of DNA adenine methylation in host-pathogen interactions: mismatch repair, transcriptional regulation, and more (2009), FEMS Microbiol. Rev., 33, 488-503.
[Lopez-Garrido 2009] Lopez-Garrido, J.; Casadesus, J. Regulation of Salmonella enterica pathogenicity island 1 (SPI-1) by DNA adenine methylation (2009), Genetics, 184, 637-649.
[Jakomin 2008] Jakomin, M.; Chessa, D.; Baeumler, A.J.; Casadesus, J. Regulation of the Salmonella enterica std fimbrial operon by DNA adenine methylation, SeqA, and HdfR (2008), J. Bacteriol., 190, 7406-7413.
[Morgan 2009] Morgan, R.D.; Dwinell, E.A.; Bhatia, T.K.; Lang, E.M.; Luyten, Y.A. The MmeI family: type II restriction-modification enzymes that employ single-strand modification for host protection (2009), Nucleic Acids Res., 37, 5208-5221.
[Drozdz 2012] Drozdz, M.; Piekarowicz, A.; Bujnicki, J.M.; Radlinska, M. Novel non-specific DNA adenine methyltransferases (2012), Nucleic Acids Res., 40, 2119-2130.
[Aranda 2014] Aranda, J.; Zinovjev, K.; Roca, M.; Tunon, I. Dynamics and reactivity in Thermus aquaticus N6-adenine methyltransferase (2014), J. Am. Chem. Soc., 136, 16227-16239.
[Bochow 2012] Bochow, S.; Elliman, J.; Owens, L. Bacteriophage adenine methyltransferase: A life cycle regulator? Modelled using Vibrio harveyi myovirus like (2012), J. Appl. Microbiol., 113, 1001-1013.
[Greer 2015] Greer, E.L.; Blanco, M.A.; Gu, L.; Sendinc, E.; Liu, J.; Aristizabal-Corrales, D.; Hsu, C.H.; Aravind, L.; He, C.; Shi, Y. DNA methylation on N6-adenine in C. elegans (2015), Cell, 161, 868-878 .
[Maynard-Smith 2011] Maynard-Smith, M.; McKelvie, J.; Wood, R.; Harmer, J.; Ranasinghe, R.; Williams, C.; Coomber, D.; Stares, A.; Roach, P. Direct and continuous fluorescence-based measurements of Pyrococcus horikoshii DNA N-6 adenine methyltransferase activity (2011), Anal. Biochem., 418, 204-212 .
[Dedkov 2015] Dedkov, V.; Gonchar, D.; Abdurashitov, M.; Udalyeva, S.; Urumceva, L.; Chernukhin, V.; Shiryaeva, E.; Degtyarev, S. Cloning and study of new DNA methyltransferase M.AluBI modifying adenine in a recognition site AGCT (2015), Biotecnol. Apl., 32, 3211-3216 .
[Beh 2019] Beh, L.Y.; Debelouchina, G.T.; Clay, D.M.; Thompson, R.E.; Lindblad, K.A.; Hutton, E.R.; Bracht, J.R.; Sebra, R.P.; Muir, T.W.; Landweber, L.F. Identification of a DNA N6-adenine methyltransferase complex and its impact on chromatin organization (2019), Cell, 177, 1781-1796 .
[Blaschke 2018] Blaschke, U.; Suwono, B.; Zafari, S.; Ebersberger, I.; Skiebe, E.; Jeffries, C.M.; Svergun, D.I.; Wilharm, G. Recombinant production of A1S_0222 from Acinetobacter baumannii ATCC 17978 and confirmation of its DNA-(adenine N6)-methyltransferase activity (2018), Protein Expr. Purif., 151, 78-85 .
[Wons 2018] Wons, E.; Mruk, I.; Kaczorowski, T. Isospecific adenine DNA methyltransferases show distinct preferences towards DNA substrates (2018), Sci. Rep., 8, 8243 .
[Gulati 2023] Gulati, P.; Singh, A.; Goel, M.; Saha, S. The extremophile Picrophilus torridus carries a DNA adenine methylase M.PtoI that is part of a type I restriction-modification system (2023), Front. Microbiol., 14, 1126750.